MNXR204832: reaction in the MetaNetX namespace

Reaction: GDP (MNXM1103285) + Type IH glycolipid (MNXM1563972) = GDP-L-fucose (MNXM1364175) + Lc4Cer (MNXM1563978)
Not balanced or not checked.

The same reaction in each source database:
- VMH FUT12g: Lc4Cer + GDP-L-fucose(2-) => h + Type IH glycolipid + GDP
